Organism: Homo sapiens

Components:
DPM1 (Dolichol-phosphate mannosyltransferase subunit 1, UniProt O60762)
DPM2 (Dolichol phosphate-mannose biosynthesis regulatory protein, UniProt O94777)
DPM3 (Dolichol-phosphate mannosyltransferase subunit 3, UniProt Q9P2X0)

Disease: Congenital disorder of glycosylation 1E (CDG1E): A form of congenital disorder of glycosylation, a multisystem disorder caused by a defect in glycoprotein biosynthesis and characterized by under-glycosylated serum glycoproteins. Congenital disorders of glycosylation result in a wide variety of clinical features, such as defects in the nervous system development, psychomotor retardation, dysmorphic features, hypotonia, coagulation disorders, and immunodeficiency. The broad spectrum of features reflects the critical role of N-glycoproteins during embryonic development, differentiation, and maintenance of cell functions. Some CDG1E patients have features consistent with a dystroglycanopathy and congenital muscular dystrophy, including O-mannosylation defect, camptodactyly, elevated creatine kinase, motor delay and dystrophic changes on muscel biopsy.; Congenital disorder of glycosylation 1U (CDG1U)1: A form of congenital disorder of glycosylation, a multisystem disorder caused by a defect in glycoprotein biosynthesis and characterized by under-glycosylated serum glycoproteins. Congenital disorders of glycosylation result in a wide variety of clinical features, such as defects in the nervous system development, psychomotor retardation, dysmorphic features, hypotonia, coagulation disorders, and immunodeficiency. The broad spectrum of features reflects the critical role of N-glycoproteins during embryonic development, differentiation, and maintenance of cell functions. Some CDG1U patients have dystrophic changes seen on muscle biopsy and reduced O-mannosyl glycans on alpha-dystroglycan.; Muscular dystrophy-dystroglycanopathy limb-girdle C15 (MDDGC15): An autosomal recessive muscular dystrophy associated with a disorder of glycosylation resulting in under-glycosylated serum glycoproteins. MDDGC15 patients have muscle weakness, increased serum creatine kinase, dystrophic changes on muscle biopsy, and reduced O-mannosylation of alpha-dystroglycan.
EC: 2.4.1.83
Rhea reactions: RHEA:21184
Reactome: R-HSA-9631746, R-HSA-162692, R-HSA-9631812
Evidence: physical interaction evidence used in manual assertion (ECO:0000353); intact:EBI-9097112
References: PMID 10835346, PMID 28616799

Complex: Dolichol-phosphate mannosyltransferase complex
Complex Portal accession: CPX-6268
Also called: Dolichol-phosphate mannose synthase complex; Dolichyl-phosphate beta-D-mannosyltransferase complex; Mannose-P-dolichol synthase complex

Transfers mannose from GDP-mannose to dolichol monophosphate to form dolichol phosphate mannose (Dol-P-Man). Required for the biosynthesis of N-glycans which begins at the endoplasmic reticulum (ER) with the assembly of dolichol-linked tetra-decasaccharide (Glc3Man9GlcNAc2-PP-Dol). Dol-p-man is also a mannose donor for GPI anchor biosynthesis.

Gene Ontology: dolichyl monophosphate biosynthetic process (GO:0043048); endoplasmic reticulum membrane (GO:0005789); dolichyl-phosphate beta-D-mannosyltransferase activity (GO:0004582); dolichol-phosphate-mannose synthase complex (GO:0033185)